Pathway figure: The MMP-9 to B3 integrin to FAK signaling pathway in NAcore that is proposed to mediate increases in t-SP and is necessary for cue-induced cocaine seeking
Paper: Extracellular Matrix Signaling Through β3 Integrin Mediates Cocaine Cue-induced Transient Synaptic Plasticity and Relapse. Constanza Garcia-Keller, et al. Biol Psychiatry. ;86(5):377-387. PMC6697624, F7
Automatic matches of the figure's words to Homo sapiens gene names (unchecked): PTK2, GRIA2, MMP9

Caption: Drug-paired cues (tone and light) increase MMP-9 activity through spillover of synaptic glutamate and increased nitric oxide production (not shown, see(, )). MMP-9 catalytically exposes RGD binding domains during 15 min of cued cocaine seeking. RGD binds to and stimulates β3 integrin subunit to phosphorylate FAK, which initiates spine head expansion (dh) and increases in AMPA:NMDA. How FAK signals to t-SP was not studied (indicate by ?), but FAK promotes LIMK phosphorylation() to inactive cofilin via Ser3 phosphorylation and thereby promote elongation of F-actin to increase spine dh. Also β3 integrin-dependent increases in AMPA currents may arise from stabilizing GluA2 subunit containing AMPA receptors through a protein complex between β3 and GluA2 ().
